Regulated entity: TRA2B
Type: protein
Organism: Homo sapiens
Identifier: P62995
Protein name: Transformer-2 protein homolog beta

Curated causal relations that act on it:
HNRNPA1 (Heterogeneous nuclear ribonucleoprotein A1) increases the expression of TRA2B by transcriptional regulation.
  Evidence (PMID 31311954; Homo sapiens, colonic cancer cell): HnRNPA1 interacts with G-quadruplex in the TRA2B promoter and stimulates its transcription in human colon cancer cells.